TAF9B (TAF9B RNA polymerase II, TATA box binding protein (TBP)-associated factor, 31kDa)
Signalling relations curated in SPIKE. Organism: Homo sapiens.

- Member of: TFTC (complex)
- Interacts with: DRAP1 (IP) [PMID 16189514, 16713569]; UBQLN1 (IP) [PMID 16713569]; RUNX1T1 (IP) [PMID 16189514, 16713569]